Pyruvate oxidation, pyruvate => acetyl-CoA
KEGG module M00307
Class: Pathway modules > Carbohydrate metabolism > Central carbohydrate metabolism

[Reaction steps]
1) Pyruvate + Thiamin diphosphate => 2-(alpha-Hydroxyethyl)thiamine diphosphate. Pyruvate + Thiamin diphosphate <=> 2-(alpha-Hydroxyethyl)thiamine diphosphate + CO2 (R00014, EC 1.2.4.1, 2.2.1.6, 4.1.1.1); catalysed by pyruvate dehydrogenase E1 component subunit alpha (PDHA, pdhA, K00161), pyruvate dehydrogenase E1 component subunit beta (PDHB, pdhB, K00162), pyruvate dehydrogenase E1 component (aceE, K00163). Genes: human PDHA1, PDHA2, PDHB; budding yeast PDA1, PDB1; Arabidopsis PDH-E1_ALPHA, IAR4, E1_ALPHA, PDH-E1_BETA, AT2G34590, MAB1; E. coli aceE.
2) 2-(alpha-Hydroxyethyl)thiamine diphosphate + Enzyme N6-(lipoyl)lysine => [Dihydrolipoyllysine-residue acetyltransferase] S-acetyldihydrolipoyllysine + Thiamin diphosphate. 2-(alpha-Hydroxyethyl)thiamine diphosphate + Enzyme N6-(lipoyl)lysine <=> [Dihydrolipoyllysine-residue acetyltransferase] S-acetyldihydrolipoyllysine + Thiamin diphosphate (R03270, EC 1.2.4.1); catalysed by pyruvate dehydrogenase E1 component subunit alpha (PDHA, pdhA, K00161), pyruvate dehydrogenase E1 component subunit beta (PDHB, pdhB, K00162), pyruvate dehydrogenase E1 component (aceE, K00163). Genes: human PDHA1, PDHA2, PDHB; budding yeast PDA1, PDB1; Arabidopsis PDH-E1_ALPHA, IAR4, E1_ALPHA, PDH-E1_BETA, AT2G34590, MAB1; E. coli aceE.
3) [Dihydrolipoyllysine-residue acetyltransferase] S-acetyldihydrolipoyllysine => Acetyl-CoA + Enzyme N6-(dihydrolipoyl)lysine. Acetyl-CoA + Enzyme N6-(dihydrolipoyl)lysine <=> CoA + [Dihydrolipoyllysine-residue acetyltransferase] S-acetyldihydrolipoyllysine (R02569, EC 2.3.1.12); catalysed by pyruvate dehydrogenase E2 component (dihydrolipoyllysine-residue acetyltransferase) (DLAT, aceF, K00627). Genes: human DLAT; budding yeast LAT1; Arabidopsis EMB3003, AT1G54220, AT3G13930, LTA2, LTA3; E. coli aceF.
  Alternative to steps 1-3: Pyruvate => Acetyl-CoA. Pyruvate + CoA + NAD+ <=> Acetyl-CoA + CO2 + NADH + H+ (R00209, EC 1.2.1.104); catalysed by pyruvate dehydrogenase E1 component subunit alpha (PDHA, pdhA, K00161), pyruvate dehydrogenase E1 component subunit beta (PDHB, pdhB, K00162), pyruvate dehydrogenase E1 component (aceE, K00163), dihydrolipoyl dehydrogenase (DLD, lpd, K00382), pyruvate dehydrogenase E2 component (dihydrolipoyllysine-residue acetyltransferase) (DLAT, aceF, K00627). Genes: human PDHA1, PDHA2, PDHB, DLD, DLAT; budding yeast PDA1, PDB1, LPD1, LAT1; Arabidopsis PDH-E1_ALPHA, IAR4, E1_ALPHA, PDH-E1_BETA, AT2G34590, MAB1, mtLPD1, LPD1, mtLPD2, AT4G16155, EMB3003, AT1G54220, AT3G13930, LTA2, LTA3; E. coli aceE, lpd, aceF. Alternatively: 2 Reduced ferredoxin + Acetyl-CoA + CO2 + 2 H+ <=> 2 Oxidized ferredoxin + Pyruvate + CoA (R01196, EC 1.2.7.1, 1.2.7.11); catalysed by pyruvate ferredoxin oxidoreductase alpha subunit (porA, K00169), pyruvate ferredoxin oxidoreductase beta subunit (porB, K00170), pyruvate ferredoxin oxidoreductase delta subunit (porD, K00171), pyruvate ferredoxin oxidoreductase gamma subunit (porC, porG, K00172), 2-oxoisovalerate/pyruvate ferredoxin oxidoreductase gamma subunit (vorG, porG, K00189), pyruvate-ferredoxin/flavodoxin oxidoreductase (por, nifJ, K03737). Genes: E. coli ydbK. Alternatively: Pyruvate + CoA + Oxidized flavodoxin <=> Acetyl-CoA + CO2 + Reduced flavodoxin (R10866, EC 1.2.8.1, 1.2.7.-); catalysed by pyruvate-ferredoxin/flavodoxin oxidoreductase (por, nifJ, K03737), pyruvate synthase (flavodoxin) subunit A (porA, K28726), pyruvate synthase (flavodoxin) subunit B (porB, K28727), pyruvate synthase (flavodoxin) subunit C (porC, K28728), pyruvate synthase (flavodoxin) subunit D (porD, K28729). Genes: E. coli ydbK. Alternatively: Pyruvate + CoA + NADP+ <=> Acetyl-CoA + CO2 + NADPH + H+ (R00210, EC 1.2.1.51).
4) Enzyme N6-(dihydrolipoyl)lysine => Enzyme N6-(lipoyl)lysine. Enzyme N6-(dihydrolipoyl)lysine + NAD+ <=> Enzyme N6-(lipoyl)lysine + NADH + H+ (R07618, EC 1.8.1.4); catalysed by dihydrolipoyl dehydrogenase (DLD, lpd, K00382). Genes: human DLD; budding yeast LPD1; Arabidopsis mtLPD1, LPD1, mtLPD2, AT4G16155; E. coli lpd.

[Required orthologs, block by block]
1) [complex of [pyruvate dehydrogenase E1 component (aceE, K00163) or [complex of pyruvate dehydrogenase E1 component subunit alpha (PDHA, pdhA, K00161) + pyruvate dehydrogenase E1 component subunit beta (PDHB, pdhB, K00162)]] + pyruvate dehydrogenase E2 component (dihydrolipoyllysine-residue acetyltransferase) (DLAT, aceF, K00627) + dihydrolipoyl dehydrogenase (DLD, lpd, K00382) + optionally dihydrolipoamide dehydrogenase-binding protein of pyruvate dehydrogenase complex (PDHX, K13997)] or [complex of pyruvate ferredoxin oxidoreductase alpha subunit (porA, K00169) + pyruvate ferredoxin oxidoreductase beta subunit (porB, K00170) + pyruvate ferredoxin oxidoreductase delta subunit (porD, K00171) + [pyruvate ferredoxin oxidoreductase gamma subunit (porC, porG, K00172) or 2-oxoisovalerate/pyruvate ferredoxin oxidoreductase gamma subunit (vorG, porG, K00189)]] or pyruvate-ferredoxin/flavodoxin oxidoreductase (por, nifJ, K03737) or [complex of pyruvate synthase (flavodoxin) subunit A (porA, K28726) + pyruvate synthase (flavodoxin) subunit B (porB, K28727) + pyruvate synthase (flavodoxin) subunit D (porD, K28729) + pyruvate synthase (flavodoxin) subunit C (porC, K28728)] or pyruvate dehydrogenase (NADP+) (PNO, K21682)

[Logical definition]
((K00163,K00161+K00162)+K00627+K00382-K13997),(K00169+K00170+K00171+(K00172,K00189)),K03737,(K28726+K28727+K28729+K28728),K21682

[Pathways]
  Glycolysis / Gluconeogenesis (map00010)
  Citrate cycle (TCA cycle) (map00020)
  Pyruvate metabolism (map00620)
  Lipoic acid metabolism (map00785)
  Metabolic pathways (map01100)
  Carbon metabolism (map01200)
  2-Oxocarboxylic acid metabolism (map01210)

[Reaction modules]
  RM044  2-Oxocarboxylic acid conversion to its CoA derivative

[Comment]
  The oxidative decarboxylation of pyruvate to acetyl-CoA is catalyzed by the pyruvate dehydrogenase complex as part of aerobic respiration or by pyruvate:ferredoxin oxidoreductase [EC:1.2.7.1].
